MNXR159917: O-antigen group O:38 polymerase yielding a very long O antigen chain length (100 repeat units)

Reaction: Periplasmic O antigen group O:38 polysaccharide with a very long chain length (100 repeat units) (MNXM1092324) + 99 undecaprenyl diphosphate (MNXM1364680) = 100 Periplasmic O antigen group O:38 repeat unit on undecaprenyl diphosphate carrier (MNXM1094364)
Not balanced or not checked.
Compounds:
- Periplasmic O antigen group O:38 polysaccharide with a very long chain length (100 repeat units) (MNXM1092324; biggM:OA38_VL)
- undecaprenyl diphosphate (MNXM1364680; chebi:53042), C55H92O7P2, charge 0, SMILES CC(C)=CCCC(C)=CCCC(C)=CCCC(C)=CCCC(C)=CCCC(C)=CCCC(C)=CCCC(C)=CCCC(C)=CCCC(C)=CCCC(C)=CCOP(=O)(O)OP(=O)(O)O
- Periplasmic O antigen group O:38 repeat unit on undecaprenyl diphosphate carrier (MNXM1094364; biggM:udcdpgalnac_b1_3_glc_b1_2_glcnac_b1_4_gal_b1_4_gal)

The same reaction in each source database:
- BiGG OA38PVL (O-antigen group O:38 polymerase yielding a very long O antigen chain length (100 repeat units)): 99 Undecaprenyl diphosphate + Periplasmic O antigen group O:38 polysaccharide with a very long chain length (100 repeat units) = 100 Periplasmic O antigen group O:38 repeat unit on undecaprenyl diphosphate carrier
